# hsa-miR-518d-3p

Organism: Homo sapiens
Source: DIANA-TarBase

Experimentally supported targets (25):
- RBM15B (RNA binding motif protein 15B)
- NCOA2 (nuclear receptor coactivator 2)
- DDX39B (DExD-box helicase 39B)
- HAT1 (histone acetyltransferase 1)
- PRRC2C (proline rich coiled-coil 2C)
- SNAP91 (synaptosome associated protein 91)
- HUWE1 (HECT, UBA and WWE domain containing E3 ubiquitin protein ligase 1)
- KIF13A (kinesin family member 13A)
- TRIP12 (thyroid hormone receptor interactor 12)
- VCP (valosin containing protein)
- RIOX1 (ribosomal oxygenase 1)
- EGR1 (early growth response 1)
- DAPK1 (death associated protein kinase 1)
- TMED7 (transmembrane p24 trafficking protein 7)
- USP9X (ubiquitin specific peptidase 9 X-linked)
- FAU (FAU ubiquitin like and ribosomal protein S30 fusion)
- TRAK1 (trafficking kinesin protein 1)
- YIPF4 (Yip1 domain family member 4)
- KIF5B (kinesin family member 5B)
- CDS1 (CDP-diacylglycerol synthase 1)
- TPGS2 (tubulin polyglutamylase complex subunit 2)
- AP2B1 (adaptor related protein complex 2 subunit beta 1)
- AKAP13 (A-kinase anchoring protein 13)
- STK38 (serine/threonine kinase 38)
- TMEM196 (transmembrane protein 196)
